MNXR154097: Efflux of 6-beta-hydroxy simvastatin acid into bile

Reaction: H(+) (MNXM1) [side 1] + ADP (MNXM40333) [side 1] + 6'-beta-hydroxy simvastatin acid (MNXM744468) [side 2] + phosphate (MNXM9) [side 1] = ATP (MNXM3) [side 1] + 6'-beta-hydroxy simvastatin acid (MNXM744468) [side 1] + H2O (WATER) [side 1]
Mass and charge balanced. Transport between compartments.
Compounds:
- H(+) (MNXM1; mnx:PROTON), H, charge 1, SMILES [H+]
- ADP (MNXM40333; chebi:456216), C10H12N5O10P2, charge -3, SMILES NC1=NC=NC2=C1N=CN2[C@@H]1O[C@H](COP(=O)([O-])OP(=O)([O-])[O-])[C@@H](O)[C@H]1O
- 6'-beta-hydroxy simvastatin acid (MNXM744468; biggM:6hsmvacid), C25H40O7, charge 0, SMILES CCC(C)(C)C(=O)OC1CC(C)(O)C=C2C=CC(C)C(CCC(O)CC(O)CC(=O)O)C21
- phosphate (MNXM9; chebi:43474), HO4P, charge -2, SMILES [H]OP(=O)([O-])[O-]
- ATP (MNXM3; chebi:30616), C10H12N5O13P3, charge -4, SMILES NC1=NC=NC2=C1N=CN2[C@@H]1O[C@H](COP(=O)([O-])OP(=O)([O-])OP(=O)([O-])[O-])[C@@H](O)[C@H]1O
- H2O (WATER; mnx:WATER), H2O, charge 0, SMILES [H]O[H]

The same reaction in each source database:
- BiGG 6HSMVACIDteb (Efflux of 6-beta-hydroxy simvastatin acid into bile): ADP C10H12N5O10P2 [cytosol] + H+ [cytosol] + Phosphate [cytosol] + 6'-beta-hydroxy simvastatin acid [extracellular] = ATP C10H12N5O13P3 [cytosol] + H2O H2O [cytosol] + 6'-beta-hydroxy simvastatin acid [cytosol]
- VMH 6HSMVACIDteb: Water [cytosol] + ATP [cytosol] + 6-beta-hydroxy simvastatin acid [cytosol] => h [cytosol] + ADP [cytosol] + hydrogenphosphate [cytosol] + 6-beta-hydroxy simvastatin acid [extracellular]
